A compound

## Properties
- Formula: C7H11NO4
- Exact mass: 173.0688
- Mol weight: 173.17

## Reactions
- 2-Amino-5-epi-valiolone <=> this compound (R11252)

## Pathways
- Acarbose and validamycin biosynthesis (map00525)
- Biosynthesis of secondary metabolites (map01110)

Name of this compound: 2-Aminovalienone
KEGG compound C21248

## Cross-references
- PubChem: 315431337
- ChEBI: 176924
